Tubulin beta-2C chain (gene TUBB2C, UniProt P68371, HMDBP08046, locus 9q34); also called Tubulin beta-2 chain

Organism: Homo sapiens
Location: Cytoplasmic
General function: Involved in structural molecule activity
Specific function: Tubulin is the major constituent of microtubules. It binds two moles of GTP, one at an exchangeable site on the beta chain and one at a non-exchangeable site on the alpha-chain
Domains: Tubulin (PF00091), Tubulin_C (PF03953)

Associated metabolites:
Calcium; Guanosine triphosphate; Albendazole (PMID 11980387, 19846910, 10592235); Mebendazole (PMID 8139621, 15500920, 11444621, 12099434, 17662615, 10592235)

Gene Ontology:
Component: microtubule; macromolecular complex; protein complex
Function: guanyl nucleotide binding; gtpase activity; structural molecule activity; gtp binding; guanyl ribonucleotide binding; binding; nucleoside-triphosphatase activity; purine nucleotide binding; pyrophosphatase activity; hydrolase activity, acting on acid anhydrides, in phosphorus-containing anhydrides; hydrolase activity, acting on acid anhydrides; hydrolase activity; catalytic activity; nucleotide binding
Process: protein complex assembly; cellular process; cellular component organization or biogenesis; cellular component organization; cellular component assembly; macromolecular complex assembly; cellular protein complex assembly; microtubule-based process; microtubule-based movement; protein polymerization

References:
PMID 15489334, PMID 19608861, PMID 18669648, PMID 18691976, PMID 17081983, PMID 15164053, PMID 19007248, PMID 19524510, PMID 3999141